chromium hexavalent ion (part 5 of 8)
Homo sapiens, Comparative Toxicogenomics Database, MeSH C074702

- [zinc chromate results in increased abundance of chromium hexavalent ion] which results in increased expression of MIR4695 mRNA (PMID 35101437)
- [zinc chromate results in increased abundance of chromium hexavalent ion] which affects the expression of MIR4699 mRNA (PMID 35101437)
- [zinc chromate results in increased abundance of chromium hexavalent ion] which results in increased expression of MIR4700 mRNA (PMID 35101437)
- [zinc chromate results in increased abundance of chromium hexavalent ion] which results in increased expression of MIR4705 mRNA (PMID 35101437)
- [zinc chromate results in increased abundance of chromium hexavalent ion] which results in decreased expression of MIR4706 mRNA (PMID 35101437)
- [zinc chromate results in increased abundance of chromium hexavalent ion] which results in decreased expression of MIR4723 mRNA (PMID 35101437)
- [zinc chromate results in increased abundance of chromium hexavalent ion] which results in increased expression of MIR4740 mRNA (PMID 35101437)
- [zinc chromate results in increased abundance of chromium hexavalent ion] which results in decreased expression of MIR4741 mRNA (PMID 35101437)
- [zinc chromate results in increased abundance of chromium hexavalent ion] which results in decreased expression of MIR4746 mRNA (PMID 35101437)
- [zinc chromate results in increased abundance of chromium hexavalent ion] which results in decreased expression of MIR4749 mRNA (PMID 35101437)
- [zinc chromate results in increased abundance of chromium hexavalent ion] which results in decreased expression of MIR4762 mRNA (PMID 35101437)
- [zinc chromate results in increased abundance of chromium hexavalent ion] which results in increased expression of MIR4791 mRNA (PMID 35101437)
- [zinc chromate results in increased abundance of chromium hexavalent ion] which results in decreased expression of MIR4802 mRNA (PMID 35101437)
- [zinc chromate results in increased abundance of chromium hexavalent ion] which results in increased expression of MIR486-1 mRNA (PMID 35101437)
- [zinc chromate results in increased abundance of chromium hexavalent ion] which results in increased expression of MIR486-2 mRNA (PMID 35101437)
- [chromium hexavalent ion results in decreased expression of MIR494] which results in increased expression of MYC mRNA (PMID 31504995)
- MIR494 results in decreased susceptibility to chromium hexavalent ion (PMID 31504995)
- [zinc chromate results in increased abundance of chromium hexavalent ion] which results in decreased expression of MIR498 mRNA (PMID 35101437)
- [zinc chromate results in increased abundance of chromium hexavalent ion] which results in increased expression of MIR5004 mRNA (PMID 35101437)
- [zinc chromate results in increased abundance of chromium hexavalent ion] which results in decreased expression of MIR500B mRNA (PMID 35101437)
- [zinc chromate results in increased abundance of chromium hexavalent ion] which results in increased expression of MIR508 mRNA (PMID 35101437)
- [zinc chromate results in increased abundance of chromium hexavalent ion] which results in decreased expression of MIR512-2 mRNA (PMID 35101437)
- [zinc chromate results in increased abundance of chromium hexavalent ion] which results in increased expression of MIR5188 mRNA (PMID 35101437)
- [zinc chromate results in increased abundance of chromium hexavalent ion] which results in decreased expression of MIR518D mRNA (PMID 35101437)
- [zinc chromate results in increased abundance of chromium hexavalent ion] which results in decreased expression of MIR519A2 mRNA (PMID 35101437)
- [zinc chromate results in increased abundance of chromium hexavalent ion] which results in decreased expression of MIR520B mRNA (PMID 35101437)
- [zinc chromate results in increased abundance of chromium hexavalent ion] which results in decreased expression of MIR521-1 mRNA (PMID 35101437)
- [zinc chromate results in increased abundance of chromium hexavalent ion] which results in decreased expression of MIR521-2 mRNA (PMID 35101437)
- [zinc chromate results in increased abundance of chromium hexavalent ion] which results in decreased expression of MIR526A2 mRNA (PMID 35101437)
- [zinc chromate results in increased abundance of chromium hexavalent ion] which results in decreased expression of MIR544B mRNA (PMID 35101437)
- [zinc chromate results in increased abundance of chromium hexavalent ion] which results in increased expression of MIR548A3 mRNA (PMID 35101437)
- [zinc chromate results in increased abundance of chromium hexavalent ion] which results in increased expression of MIR548AA2 mRNA (PMID 35101437)
- [zinc chromate results in increased abundance of chromium hexavalent ion] which results in decreased expression of MIR548AM mRNA (PMID 35101437)
- [zinc chromate results in increased abundance of chromium hexavalent ion] which affects the expression of MIR548AN mRNA (PMID 35101437)
- [zinc chromate results in increased abundance of chromium hexavalent ion] which results in increased expression of MIR548AQ mRNA (PMID 35101437)
- [zinc chromate results in increased abundance of chromium hexavalent ion] which results in decreased expression of MIR548AS mRNA (PMID 35101437)
- [zinc chromate results in increased abundance of chromium hexavalent ion] which results in increased expression of MIR548D2 mRNA (PMID 35101437)
- [zinc chromate results in increased abundance of chromium hexavalent ion] which results in decreased expression of MIR548F1 mRNA (PMID 35101437)
- [zinc chromate results in increased abundance of chromium hexavalent ion] which results in decreased expression of MIR548F2 mRNA (PMID 35101437)
- [zinc chromate results in increased abundance of chromium hexavalent ion] which results in decreased expression of MIR548F3 mRNA (PMID 35101437)
- [zinc chromate results in increased abundance of chromium hexavalent ion] which results in increased expression of MIR548G mRNA (PMID 35101437)
- [zinc chromate results in increased abundance of chromium hexavalent ion] which results in decreased expression of MIR548H1 mRNA (PMID 35101437)
- [zinc chromate results in increased abundance of chromium hexavalent ion] which results in decreased expression of MIR548H4 mRNA (PMID 35101437)
- [zinc chromate results in increased abundance of chromium hexavalent ion] which results in decreased expression of MIR548O2 mRNA (PMID 35101437)
- [zinc chromate results in increased abundance of chromium hexavalent ion] which results in increased expression of MIR548X mRNA (PMID 35101437)
- [zinc chromate results in increased abundance of chromium hexavalent ion] which results in decreased expression of MIR549A mRNA (PMID 35101437)
- [zinc chromate results in increased abundance of chromium hexavalent ion] which results in increased expression of MIR551A mRNA (PMID 35101437)
- [zinc chromate results in increased abundance of chromium hexavalent ion] which results in decreased expression of MIR5579 mRNA (PMID 35101437)
- [zinc chromate results in increased abundance of chromium hexavalent ion] which results in decreased expression of MIR5585 mRNA (PMID 35101437)
- [zinc chromate results in increased abundance of chromium hexavalent ion] which results in decreased expression of MIR573 mRNA (PMID 35101437)
- [zinc chromate results in increased abundance of chromium hexavalent ion] which results in decreased expression of MIR577 mRNA (PMID 35101437)
- [zinc chromate results in increased abundance of chromium hexavalent ion] which results in decreased expression of MIR586 mRNA (PMID 35101437)
- [zinc chromate results in increased abundance of chromium hexavalent ion] which results in decreased expression of MIR607 mRNA (PMID 35101437)
- [zinc chromate results in increased abundance of chromium hexavalent ion] which results in increased expression of MIR6089 mRNA (PMID 35101437)
- [zinc chromate results in increased abundance of chromium hexavalent ion] which results in decreased expression of MIR615 mRNA (PMID 35101437)
- [zinc chromate results in increased abundance of chromium hexavalent ion] which results in decreased expression of MIR625 mRNA (PMID 35101437)
- [zinc chromate results in increased abundance of chromium hexavalent ion] which results in decreased expression of MIR6501 mRNA (PMID 35101437)
- [zinc chromate results in increased abundance of chromium hexavalent ion] which affects the expression of MIR651 mRNA (PMID 35101437)
- [zinc chromate results in increased abundance of chromium hexavalent ion] which results in increased expression of MIR6512 mRNA (PMID 35101437)
- [zinc chromate results in increased abundance of chromium hexavalent ion] which results in decreased expression of MIR6515 mRNA (PMID 35101437)
- [zinc chromate results in increased abundance of chromium hexavalent ion] which results in increased expression of MIR653 mRNA (PMID 35101437)
- [zinc chromate results in increased abundance of chromium hexavalent ion] which results in decreased expression of MIR663A mRNA (PMID 35101437)
- [zinc chromate results in increased abundance of chromium hexavalent ion] which results in decreased expression of MIR663B mRNA (PMID 35101437)
- [zinc chromate results in increased abundance of chromium hexavalent ion] which results in increased expression of MIR670 mRNA (PMID 35101437)
- [zinc chromate results in increased abundance of chromium hexavalent ion] which results in decreased expression of MIR6732 mRNA (PMID 35101437)
- [zinc chromate results in increased abundance of chromium hexavalent ion] which results in decreased expression of MIR6733 mRNA (PMID 35101437)
- [zinc chromate results in increased abundance of chromium hexavalent ion] which results in decreased expression of MIR6734 mRNA (PMID 35101437)
- [zinc chromate results in increased abundance of chromium hexavalent ion] which results in increased expression of MIR6781 mRNA (PMID 35101437)
- [zinc chromate results in increased abundance of chromium hexavalent ion] which affects the expression of MIR6789 mRNA (PMID 35101437)
- [zinc chromate results in increased abundance of chromium hexavalent ion] which results in increased expression of MIR6797 mRNA (PMID 35101437)
- [zinc chromate results in increased abundance of chromium hexavalent ion] which results in decreased expression of MIR6807 mRNA (PMID 35101437)
- [zinc chromate results in increased abundance of chromium hexavalent ion] which results in increased expression of MIR6824 mRNA (PMID 35101437)
- [zinc chromate results in increased abundance of chromium hexavalent ion] which results in increased expression of MIR6825 mRNA (PMID 35101437)
- [zinc chromate results in increased abundance of chromium hexavalent ion] which results in decreased expression of MIR6826 mRNA (PMID 35101437)
- [zinc chromate results in increased abundance of chromium hexavalent ion] which affects the expression of MIR6827 mRNA (PMID 35101437)
- [zinc chromate results in increased abundance of chromium hexavalent ion] which results in decreased expression of MIR6850 mRNA (PMID 35101437)
- [zinc chromate results in increased abundance of chromium hexavalent ion] which results in increased expression of MIR6880 mRNA (PMID 35101437)
- [zinc chromate results in increased abundance of chromium hexavalent ion] which results in decreased expression of MIR6881 mRNA (PMID 35101437)
- [zinc chromate results in increased abundance of chromium hexavalent ion] which results in increased expression of MIR6882 mRNA (PMID 35101437)
- [zinc chromate results in increased abundance of chromium hexavalent ion] which results in increased expression of MIR7108 mRNA (PMID 35101437)
- [zinc chromate results in increased abundance of chromium hexavalent ion] which results in increased expression of MIR7109 mRNA (PMID 35101437)
- [zinc chromate results in increased abundance of chromium hexavalent ion] which results in decreased expression of MIR7114 mRNA (PMID 35101437)
- [zinc chromate results in increased abundance of chromium hexavalent ion] which results in decreased expression of MIR760 mRNA (PMID 35101437)
- [zinc chromate results in increased abundance of chromium hexavalent ion] which results in increased expression of MIR7846 mRNA (PMID 35101437)
- [zinc chromate results in increased abundance of chromium hexavalent ion] which results in decreased expression of MIR7974 mRNA (PMID 35101437)
- [zinc chromate results in increased abundance of chromium hexavalent ion] which results in decreased expression of MIR8052 mRNA (PMID 35101437)
- [zinc chromate results in increased abundance of chromium hexavalent ion] which results in increased expression of MIR933 mRNA (PMID 35101437)
- [zinc chromate results in increased abundance of chromium hexavalent ion] which results in decreased expression of MIR937 mRNA (PMID 35101437)
- [zinc chromate results in increased abundance of chromium hexavalent ion] which results in decreased expression of MIR944 mRNA (PMID 35101437)
- [zinc chromate results in increased abundance of chromium hexavalent ion] which results in decreased expression of MKI67 mRNA (PMID 38479592)
- [zinc chromate results in increased abundance of chromium hexavalent ion] which results in increased expression of MLF1 mRNA (PMID 38479592)
- Ascorbic Acid promotes the reaction [MLH1 gene mutant form results in decreased susceptibility to chromium hexavalent ion] (PMID 15831465)
- MLH1 gene mutant form results in decreased susceptibility to chromium hexavalent ion (PMID 15831465)
- MLH1 protein affects the reaction [chromium hexavalent ion results in increased cleavage of PARP1 protein] (PMID 15831465)
- MLH1 protein promotes the reaction [Ascorbic Acid results in increased susceptibility to chromium hexavalent ion] (PMID 17301063)
- MLH1 protein results in increased susceptibility to chromium hexavalent ion (PMID 17301063)
- MLH1 protein results in increased susceptibility to [chromium hexavalent ion co-treated with Ascorbic Acid] (PMID 17169990)
- [zinc chromate results in increased abundance of chromium hexavalent ion] which results in increased expression of MMAA mRNA (PMID 38479592)
- [zinc chromate results in increased abundance of chromium hexavalent ion] which results in decreased expression of MMAB mRNA (PMID 38479592)
- [zinc chromate results in increased abundance of chromium hexavalent ion] which results in increased expression of MMADHC mRNA (PMID 38479592)
- [zinc chromate results in increased abundance of chromium hexavalent ion] which results in increased expression of MMP1 mRNA (PMID 38479592)
- Luteolin inhibits the reaction [chromium hexavalent ion results in increased expression of MMP9 protein] (PMID 25448439)
- [zinc chromate results in increased abundance of chromium hexavalent ion] which results in decreased expression of MND1 mRNA (PMID 38479592)
- 4-phenylbutyric acid inhibits the reaction [chromium hexavalent ion results in decreased expression of MPC1 protein] (PMID 38992767)
- MPC1 protein inhibits the reaction [chromium hexavalent ion results in decreased expression of ND1 protein] (PMID 38992767)
- MPC1 protein inhibits the reaction [chromium hexavalent ion results in increased expression of MTOR protein] (PMID 38992767)
- MPC1 protein inhibits the reaction [chromium hexavalent ion results in increased expression of PKM protein] (PMID 38992767)
- MPC1 protein inhibits the reaction [chromium hexavalent ion results in increased expression of SLC2A1 protein] (PMID 38992767)
- [zinc chromate results in increased abundance of chromium hexavalent ion] which results in decreased expression of MPP2 mRNA (PMID 38479592)
- [zinc chromate results in increased abundance of chromium hexavalent ion] which results in decreased expression of MRM1 mRNA (PMID 38479592)
- MSH2 protein promotes the reaction [Ascorbic Acid results in increased susceptibility to chromium hexavalent ion] (PMID 17301063)
- MSH2 protein results in increased susceptibility to chromium hexavalent ion (PMID 17301063)
- MSH2 protein results in increased susceptibility to [chromium hexavalent ion co-treated with Ascorbic Acid] (PMID 17169990)
- MSH6 protein results in increased susceptibility to chromium hexavalent ion (PMID 15831465)
- [zinc chromate results in increased abundance of chromium hexavalent ion] which results in decreased expression of MSRA mRNA (PMID 38479592)
- chromium hexavalent ion inhibits the reaction [Cadmium results in increased expression of MT1A mRNA] (PMID 12716893)
- chromium hexavalent ion inhibits the reaction [MTF1 protein binds to MT1A promoter] (PMID 12716893)
- chromium hexavalent ion inhibits the reaction [Zinc results in increased expression of MT1A mRNA] (PMID 12716893)
- chromium hexavalent ion inhibits the reaction [Cadmium results in increased expression of MT2A mRNA] (PMID 12716893)
- chromium hexavalent ion inhibits the reaction [Zinc results in increased expression of MT2A mRNA] (PMID 12716893)
- [zinc chromate results in increased abundance of chromium hexavalent ion] which results in increased expression of MTATP6P1 mRNA (PMID 38479592)
- MTF1 protein results in decreased susceptibility to chromium hexavalent ion (PMID 12716893)
- [zinc chromate results in increased abundance of chromium hexavalent ion] which results in decreased expression of MTFR2 mRNA (PMID 38479592)
- [zinc chromate results in increased abundance of chromium hexavalent ion] which results in decreased expression of MTHFD1 mRNA (PMID 38479592)
- Sirolimus inhibits the reaction [chromium hexavalent ion results in increased phosphorylation of MTOR protein] (PMID 30236763)
- [zinc chromate results in increased abundance of chromium hexavalent ion] which results in increased expression of MTUS1 mRNA (PMID 38479592)
- [zinc chromate results in increased abundance of chromium hexavalent ion] which affects the expression of MUC13 mRNA (PMID 38479592)
- [zinc chromate results in increased abundance of chromium hexavalent ion] which results in increased expression of MUC15 mRNA (PMID 38479592)
- [zinc chromate results in increased abundance of chromium hexavalent ion] which results in decreased expression of MX1 mRNA (PMID 38479592)
- [zinc chromate results in increased abundance of chromium hexavalent ion] which results in increased expression of MXI1 mRNA (PMID 38479592)
- [zinc chromate results in increased abundance of chromium hexavalent ion] which results in increased expression of MXRA5 mRNA (PMID 38479592)
- [zinc chromate results in increased abundance of chromium hexavalent ion] which results in decreased expression of MYBL2 mRNA (PMID 38479592)
- MYC results in increased susceptibility to chromium hexavalent ion (PMID 31504995)
- [zinc chromate results in increased abundance of chromium hexavalent ion] which results in decreased expression of MYH9 mRNA (PMID 38479592)
- [zinc chromate results in increased abundance of chromium hexavalent ion] which results in increased expression of MYLIP mRNA (PMID 38479592)
- [zinc chromate results in increased abundance of chromium hexavalent ion] which results in increased expression of NAA20 mRNA (PMID 38479592)
- [zinc chromate results in increased abundance of chromium hexavalent ion] which results in decreased expression of NAV2 mRNA (PMID 38479592)
- [zinc chromate results in increased abundance of chromium hexavalent ion] which results in increased expression of NBPF12 mRNA (PMID 38479592)
- [zinc chromate results in increased abundance of chromium hexavalent ion] which results in increased expression of NBPF19 mRNA (PMID 38479592)
- [zinc chromate results in increased abundance of chromium hexavalent ion] which results in increased expression of NBR1 mRNA (PMID 38479592)
- [zinc chromate results in increased abundance of chromium hexavalent ion] which results in decreased expression of NCAPD2 mRNA (PMID 38479592)
- [zinc chromate results in increased abundance of chromium hexavalent ion] which results in decreased expression of NCAPG2 mRNA (PMID 38479592)
- [zinc chromate results in increased abundance of chromium hexavalent ion] which results in decreased expression of NCAPH mRNA (PMID 38479592)
- [zinc chromate results in increased abundance of chromium hexavalent ion] which results in decreased expression of NCAPH2 mRNA (PMID 38479592)
- chromium hexavalent ion results in increased expression of and results in increased phosphorylation of and results in increased activity of and affects the localization of NCF1 protein (PMID 21742780)
- NCF1 protein affects the reaction [chromium hexavalent ion results in increased abundance of Reactive Oxygen Species] (PMID 21742780)
- NCF1 protein affects the susceptibility to chromium hexavalent ion (PMID 21742780)
- Quercetin inhibits the reaction [chromium hexavalent ion results in increased expression of NCF1 protein] (PMID 27344173)
- chromium hexavalent ion results in increased expression of and results in increased activity of and affects the localization of NCF2 protein (PMID 21742780)
- [zinc chromate results in increased abundance of chromium hexavalent ion] which results in decreased expression of NCKAP5 mRNA (PMID 38479592)
- [zinc chromate results in increased abundance of chromium hexavalent ion] which results in increased expression of NCOA4 mRNA (PMID 38479592)
- [zinc chromate results in increased abundance of chromium hexavalent ion] which results in decreased expression of NDC80 mRNA (PMID 38479592)
- [zinc chromate results in increased abundance of chromium hexavalent ion] which results in decreased expression of NDOR1 mRNA (PMID 38479592)
- [zinc chromate results in increased abundance of chromium hexavalent ion] which results in increased expression of NDRG1 mRNA (PMID 38479592)
- [zinc chromate results in increased abundance of chromium hexavalent ion] which results in increased expression of NECTIN4 mRNA (PMID 38479592)
- [zinc chromate results in increased abundance of chromium hexavalent ion] which results in decreased expression of NEIL3 mRNA (PMID 38479592)
- [zinc chromate results in increased abundance of chromium hexavalent ion] which results in decreased expression of NEK2 mRNA (PMID 38479592)
- [zinc chromate results in increased abundance of chromium hexavalent ion] which results in decreased expression of NEK3 mRNA (PMID 38479592)
- [zinc chromate results in increased abundance of chromium hexavalent ion] which results in decreased expression of NEURL1 mRNA (PMID 38479592)
- [zinc chromate results in increased abundance of chromium hexavalent ion] which results in decreased expression of NEURL1B mRNA (PMID 38479592)
- chromium hexavalent ion promotes the reaction [NFE2L2 protein binds to SIRT3 promoter] (PMID 30715550)
- Luteolin inhibits the reaction [chromium hexavalent ion results in increased degradation of NFKBIA protein] (PMID 25448439)
- [zinc chromate results in increased abundance of chromium hexavalent ion] which results in increased expression of NGDN mRNA (PMID 38479592)
- [zinc chromate results in increased abundance of chromium hexavalent ion] which results in decreased expression of NKX2-3 mRNA (PMID 38479592)
- [zinc chromate results in increased abundance of chromium hexavalent ion] which results in increased expression of NLRP3 mRNA (PMID 38479592)
- Luteolin inhibits the reaction [chromium hexavalent ion results in increased expression of NOS2 mRNA] (PMID 25448439)
- Luteolin inhibits the reaction [chromium hexavalent ion results in increased expression of NOS2 protein] (PMID 25448439)
- [zinc chromate results in increased abundance of chromium hexavalent ion] which results in decreased expression of NPM3 mRNA (PMID 38479592)
- [zinc chromate results in increased abundance of chromium hexavalent ion] which results in decreased expression of NPTX1 mRNA (PMID 38479592)
- [zinc chromate results in increased abundance of chromium hexavalent ion] which results in increased expression of NQO1 mRNA (PMID 38479592)
- [zinc chromate results in increased abundance of chromium hexavalent ion] which results in decreased expression of NRGN mRNA (PMID 38479592)
- [zinc chromate results in increased abundance of chromium hexavalent ion] which results in decreased expression of NRM mRNA (PMID 38479592)
- [zinc chromate results in increased abundance of chromium hexavalent ion] which results in increased expression of NT5C3A mRNA (PMID 38479592)
- [zinc chromate results in increased abundance of chromium hexavalent ion] which results in increased expression of NT5E mRNA (PMID 38479592)
- [zinc chromate results in increased abundance of chromium hexavalent ion] which results in decreased expression of NTN4 mRNA (PMID 38479592)
- [zinc chromate results in increased abundance of chromium hexavalent ion] which results in decreased expression of NUAK2 mRNA (PMID 38479592)
- [zinc chromate results in increased abundance of chromium hexavalent ion] which results in decreased expression of NUDT18 mRNA (PMID 38479592)
- [zinc chromate results in increased abundance of chromium hexavalent ion] which results in decreased expression of NUDT8 mRNA (PMID 38479592)
- [zinc chromate results in increased abundance of chromium hexavalent ion] which results in decreased expression of NUP210 mRNA (PMID 38479592)
- [zinc chromate results in increased abundance of chromium hexavalent ion] which results in increased expression of NUPR1 mRNA (PMID 38479592)
- [zinc chromate results in increased abundance of chromium hexavalent ion] which results in decreased expression of NUSAP1 mRNA (PMID 38479592)
- [zinc chromate results in increased abundance of chromium hexavalent ion] which results in decreased expression of NXPH3 mRNA (PMID 38479592)
- [zinc chromate results in increased abundance of chromium hexavalent ion] which results in decreased expression of NXT1 mRNA (PMID 38479592)
- [zinc chromate results in increased abundance of chromium hexavalent ion] which results in decreased expression of OAS3 mRNA (PMID 38479592)
- [zinc chromate results in increased abundance of chromium hexavalent ion] which results in decreased expression of OASL mRNA (PMID 38479592)
- [zinc chromate results in increased abundance of chromium hexavalent ion] which results in decreased expression of OBSL1 mRNA (PMID 38479592)
- [zinc chromate results in increased abundance of chromium hexavalent ion] which results in decreased expression of OGDH mRNA (PMID 38479592)
- [zinc chromate results in increased abundance of chromium hexavalent ion] which results in increased expression of OLAH mRNA (PMID 38479592)
- [zinc chromate results in increased abundance of chromium hexavalent ion] which results in decreased expression of OR2W3 mRNA (PMID 38479592)
- [zinc chromate results in increased abundance of chromium hexavalent ion] which results in decreased expression of ORC1 mRNA (PMID 38479592)
- [zinc chromate results in increased abundance of chromium hexavalent ion] which results in decreased expression of ORC6 mRNA (PMID 38479592)
- [zinc chromate results in increased abundance of chromium hexavalent ion] which results in increased expression of OSBPL1A mRNA (PMID 38479592)
- [zinc chromate results in increased abundance of chromium hexavalent ion] which results in increased expression of OSBPL3 mRNA (PMID 38479592)
- [zinc chromate results in increased abundance of chromium hexavalent ion] which results in increased expression of OSGIN1 mRNA (PMID 38479592)
- [zinc chromate results in increased abundance of chromium hexavalent ion] which results in increased expression of OSTC mRNA (PMID 38479592)
